Ortholog: granulocyte-macrophage colony-stimulating factor
KEGG ortholog K05427
Symbol: CSF2, GMCSF

Pathways
- Cytokine-cytokine receptor interaction (map04060)
- JAK-STAT signaling pathway (map04630)
- Hematopoietic cell lineage (map04640)
- Natural killer cell mediated cytotoxicity (map04650)
- IL-17 signaling pathway (map04657)
- T cell receptor signaling pathway (map04660)
- Fc epsilon RI signaling pathway (map04664)
- TNF signaling pathway (map04668)
- Shigellosis (map05131)
- Amoebiasis (map05146)
- Human T-cell leukemia virus 1 infection (map05166)
- Kaposi sarcoma-associated herpesvirus infection (map05167)
- Coronavirus disease - COVID-19 (map05171)
- Transcriptional misregulation in cancer (map05202)
- Acute myeloid leukemia (map05221)
- Rheumatoid arthritis (map05323)

Functional classification
- KEGG Orthology (KO) > Brite Hierarchies > Protein families: genetic information processing > Messenger RNA biogenesis
- KEGG Orthology (KO) > Brite Hierarchies > Protein families: signaling and cellular processes > Cytokines and neuropeptides
- KEGG Orthology (KO) > Brite Hierarchies > Protein families: signaling and cellular processes > Glycosaminoglycan binding proteins
- Messenger RNA biogenesis > Eukaryotic type > mRNA degradation factors > 3'-5' decay > Other 3'-5' decay factors
- Cytokines and neuropeptides > Cytokines > CSF and other factors
- Glycosaminoglycan binding proteins > Heparan sulfate / Heparin > Cytokines

Genes in model organisms
- Homo sapiens (human): CSF2
- Mus musculus (house mouse): Csf2
- Rattus norvegicus (rat): Csf2

References
- Lee F et al. Isolation of cDNA for a human granulocyte-macrophage colony-stimulating factor by functional expression in mammalian cells. Proc Natl Acad Sci U S A 82:4360-4 (1985) PMID:3925454
- Shaw G and Kamen R. A conserved AU sequence from the 3' untranslated region of GM-CSF mRNA mediates selective mRNA degradation. Cell 46:659-67 (1986) PMID:3488815
- Fjell CD et al. Cytokines and signaling molecules predict clinical outcomes in sepsis. PLoS One 8:e79207 (2013) doi:10.1371/journal.pone.0079207
